FAM162A (family with sequence similarity 162, member A)
Signalling relations curated in SPIKE. Organism: Homo sapiens.

Interacts with: HSP90AB1 [PMID 16698020]; IKBKE (Y2H) [PMID 17145710]